IMP biosynthesis via de novo pathway in Methanosarcina acetivorans (strain ATCC 35395 / DSM 2834 / JCM 12185 / C2A)

Class: Purine metabolism

Sub-pathway: 5-amino-1-(5-phospho-D-ribosyl)imidazole from N(2)-formyl-N(1)-(5-phospho-D-ribosyl)glycinamide
Step 1 of 2: Phosphoribosylformylglycinamidine synthase subunit PurL, gene purL (MA_4055), UniProt Q8TIT6, EC 6.3.5.3
  N(2)-formyl-N(1)-(5-phospho-beta-D-ribosyl)glycinamide + L-glutamine + ATP + H2O = 2-formamido-N(1)-(5-O-phospho-beta-D-ribosyl)acetamidine + L-glutamate + ADP + phosphate + H(+) [RHEA:17129]
  Location: Cytoplasm
  Evidence for the pathway: by sequence model
Step 1 of 2: Phosphoribosylformylglycinamidine synthase subunit PurQ, gene purQ (MA_1963), UniProt Q8TPF0, EC 6.3.5.3, 3.5.1.2
  N(2)-formyl-N(1)-(5-phospho-beta-D-ribosyl)glycinamide + L-glutamine + ATP + H2O = 2-formamido-N(1)-(5-O-phospho-beta-D-ribosyl)acetamidine + L-glutamate + ADP + phosphate + H(+) [RHEA:17129]
  L-glutamine + H2O = L-glutamate + NH4(+) [RHEA:15889]
  Location: Cytoplasm
  Evidence for the pathway: by sequence model
Step 2 of 2: Phosphoribosylformylglycinamidine cyclo-ligase, gene purM (MA_0130), UniProt Q8TUD7, EC 6.3.3.1
  2-formamido-N(1)-(5-O-phospho-beta-D-ribosyl)acetamidine + ATP = 5-amino-1-(5-phospho-beta-D-ribosyl)imidazole + ADP + phosphate + H(+) [RHEA:23032]
  Location: Cytoplasm
  Evidence for the pathway: by sequence model

Sub-pathway: 5-amino-1-(5-phospho-D-ribosyl)imidazole-4-carboxamide from 5-amino-1-(5-phospho-D-ribosyl)imidazole-4-carboxylate
Step 1 of 2: Phosphoribosylaminoimidazole-succinocarboxamide synthase, gene purC (MA_4063), UniProt Q8TIS9, EC 6.3.2.6
  5-amino-1-(5-phospho-D-ribosyl)imidazole-4-carboxylate + L-aspartate + ATP = (2S)-2-[5-amino-1-(5-phospho-beta-D-ribosyl)imidazole-4-carboxamido]succinate + ADP + phosphate + 2 H(+) [RHEA:22628]
  Evidence for the pathway: by sequence model

Sub-pathway: 5-formamido-1-(5-phospho-D-ribosyl)imidazole-4-carboxamide from 5-amino-1-(5-phospho-D-ribosyl)imidazole-4-carboxamide (formate route)
Step 1 of 1: 5-formaminoimidazole-4-carboxamide-1-(beta)-D-ribofuranosyl 5'-monophosphate synthetase, gene purP (MA_0206), UniProt Q8TU67, EC 6.3.4.23
  5-amino-1-(5-phospho-beta-D-ribosyl)imidazole-4-carboxamide + formate + ATP = 5-formamido-1-(5-phospho-D-ribosyl)imidazole-4-carboxamide + ADP + phosphate [RHEA:24836]
  Cofactors: Mg(2+), Mn(2+)
  Evidence for the pathway: by sequence model

Sub-pathway: N(1)-(5-phospho-D-ribosyl)glycinamide from 5-phospho-alpha-D-ribose 1-diphosphate
Step 2 of 2: Phosphoribosylamine--glycine ligase, gene purD (MA_3309), UniProt Q8TKT6, EC 6.3.4.13
  5-phospho-beta-D-ribosylamine + glycine + ATP = N(1)-(5-phospho-beta-D-ribosyl)glycinamide + ADP + phosphate + H(+) [RHEA:17453]
  Cofactors: Mg(2+), Mn(2+)
  Evidence for the pathway: by sequence model
